Possible Homo sapiens genes, matched automatically to the figure's text: SPTLC1, SPTLC2, ACER3, MAPK11, GALC, SGPP1, PIK3R3, PLD1, PRKCE, PRKCA, GBA2, AKT1, PIK3CD, AKT2, S1PR2, GNA12, PLD2, ROCK2, SMPD1, NSMAF, SPHK1, CTSD, PIK3R1, ROCK1, PRKCZ, PLCB1, PTEN, MAPK1, PIK3R2, BID, PPP2R3C, SMPD2, TP53, FYN, ASAH1, PDPK1, AKT3, BDKRB2, MAP2K1, UGCG, CERK, PPP2R5C, PPP2R5B, GLB1, PPP2R2A, PPP2R2C, GLA, RAC3, MS4A2, SGPL1, PIK3CB, PIK3CA, SGMS1, DEGS2, BCL2, RAF1, SMPD4, HRAS, BAX, PPP2CB

Caption: Protein–protein interaction networks of the encoded proteins of the consistent DEGs that participate in sphingolipid signaling pathway (hsa04071) and sphingolipid metabolism (hsa00600). (A) across the “ataxia” neuronal datasets, (B) fibroblast datasets of “ataxia” and “spasticity”, and (C) “ataxia” peripheral blood datasets. The blue nodes indicate the proteins that participate in the sphingolipid signaling pathway (hsa04071), the light purple nodes represent the genes that participate in the sphingolipid metabolism pathway (hsa00600) and the light pink nodes represent the genes that participate in both pathways. GBA2 is denoted by the red color. The thickness of the edge between two nodes represents the combined interaction score given by STRING.
Paper: Analyzing Gene Expression Profiles from Ataxia and Spasticity Phenotypes to Reveal Spastic Ataxia Related Pathways. Andrea C. Kakouri, et al. Int J Mol Sci. 2020 Sep;21(18):6722. PMC7555177, Figure 4
Pathway figure: Protein–protein interaction networks of the encoded proteins of the consistent DEGs that participate in sphingolipid signaling pathway (hsa04071) and sphingolipid metabolism (hsa00600)
